MNXR201982: reaction in the MetaNetX namespace

Reaction: diphosphate + tardioxopiperazine A = dimethylallyl diphosphate + preechinulin
Mass and charge balanced.

The same reaction in each source database:
- Rhea 73779: preechinulin + dimethylallyl diphosphate = tardioxopiperazine A + diphosphate
